Organism: Homo sapiens
Source: GPCRdb, subfamily

Members (5):
CYSLTR1, CYSLTR2, LTB4R, LTB4R2, OXER1

Category: Leukotriene receptors